Pathway: selenocysteinyl-tRNA(Sec) biosynthesis
Organism: Helianthus annuus (Common sunflower)

Class: Aminoacyl-tRNA biosynthesis

Sub-pathway: L-seryl-tRNA(Sec) from L-serine and tRNA(Sec)
Step 1 of 1: Serine--tRNA ligase, UniProt O81983, EC 6.1.1.11
  tRNA(Ser) + L-serine + ATP = L-seryl-tRNA(Ser) + AMP + diphosphate + H(+) [RHEA:12292]
  tRNA(Sec) + L-serine + ATP = L-seryl-tRNA(Sec) + AMP + diphosphate + H(+) [RHEA:42580]
